MNXR116813: RXN-11261.c

Reaction: 3 S-adenosyl-L-homocysteine + N(1),N(5),N(10)-tris[(E)-feruloyl]spermidine + 3 H(+) = 3 S-adenosyl-L-methionine + N(1),N(5),N(10)-tris[(E)-caffeoyl]spermidine
Mass and charge balanced.
Compounds:
- S-adenosyl-L-homocysteine (MNXM1102167; chebi:57856), C14H20N6O5S, charge 0, SMILES NC1=NC=NC2=C1N=CN2[C@@H]1O[C@H](CSCC[C@H]([NH3+])C(=O)[O-])[C@@H](O)[C@H]1O
- N(1),N(5),N(10)-tris[(E)-feruloyl]spermidine (MNXM1370656; chebi:232326), C37H43N3O9, charge 0, SMILES COC1=CC(/C=C/C(=O)N(CCCCNC(=O)/C=C/C2=CC(OC)=C(O)C=C2)CCCNC(=O)/C=C/C2=CC(OC)=C(O)C=C2)=CC=C1O
- H(+) (MNXM1; mnx:PROTON), H, charge 1, SMILES [H+]
- S-adenosyl-L-methionine (MNXM1363767; chebi:59789), C15H23N6O5S, charge 1, SMILES C[S+](CC[C@H]([NH3+])C(=O)[O-])C[C@H]1O[C@@H](N2C=NC3=C2N=CN=C3N)[C@H](O)[C@@H]1O
- N(1),N(5),N(10)-tris[(E)-caffeoyl]spermidine (MNXM1370654; chebi:232324), C34H37N3O9, charge 0, SMILES O=C(/C=C/C1=CC(O)=C(O)C=C1)NCCCCN(CCCNC(=O)/C=C/C1=CC(O)=C(O)C=C1)C(=O)/C=C/C1=CC=C(O)C(O)=C1
EC numbers: 2.1.1; 2.1.1.-

The same reaction in each source database:
- MetaCyc RXN-11261: 3 S-adenosyl-L-methionine + tricaffeoyl spermidine => 3 H+ + triferuloyl spermidine + 3 S-adenosyl-L-homocysteine
- ModelSEED rxn21586 (RXN-11261.c): 3 S-Adenosyl-L-methionine + N1,N5,N10-Tricaffeoyl spermidine = 3 S-Adenosyl-homocysteine + 3 H+ + N1,N5,N10-Triferuloyl spermidine
